PTPRB (Homo sapiens): relations recorded in Comparative Toxicogenomics Database
Pathway Commons computed the links between genes from records about chemicals. Many just mean that two genes share a chemical or a treatment in the cited papers.

PTPRB has its expression controlled by TGFB1 [PMID 30165855].
PTPRB is affected by 1-nitropyrene [PMID 19041380]; 17beta-estradiol [PMID 30165855]; CGP 52608 [PMID 28238834]; Copper [PMID 20971185]; N(alpha)-methyl-L-tryptophan [PMID 22595364, 31054353]; aflatoxin B1 [PMID 27153756]; all-trans-retinoic acid [PMID 23724009]; bisphenol A [PMID 31601247]; cisplatin [PMID 27392435]; clothianidin [PMID 31626844]; cocaine [PMID 18000554]; dioxygen [PMID 24236059, 26516004]; doxorubicin [PMID 30031762]; ethanol [PMID 23378141]; folic acid [PMID 23378141]; fulvestrant [PMID 31601247]; isotretinoin [PMID 20436886]; leflunomide [PMID 28988120]; nickel atom [PMID 25583101]; nickel dichloride [PMID 17312168, 21455298]; nickel sulfate [PMID 22714537]; silicon dioxide [PMID 25895662]; sodium arsenite [PMID 22714537, 29361514]; trichostatin A [PMID 24935251].
PTPRB is in a complex with RORA.